latrunculin B
Homo sapiens, Comparative Toxicogenomics Database, MeSH C037068

Latrunculin B results in increased expression of mRNA:
- GDF15 (PMID 23996089)

Latrunculin B results in increased expression of protein:
- GDF15 (PMID 23996089)

Latrunculin B results in decreased activity of protein:
- SRF (PMID 11502570)

Interactions in context:
- latrunculin B inhibits the reaction [Silver results in increased phosphorylation of AURKB protein] (PMID 28499611)
- [SB 203580 co-treated with 1-(5-Isoquinolinesulfonyl)-2-Methylpiperazine] inhibits the reaction [latrunculin B results in increased expression of GDF15 protein] (PMID 23996089)
- latrunculin B promotes the reaction [[IFNG protein co-treated with IL1B protein co-treated with TNF protein] results in increased expression of NOS2 mRNA] (PMID 12799187)
- [latrunculin B results in decreased activity of SRF protein] which results in increased expression of NOS2 protein (PMID 11502570)

Effects on cell and tissue processes:
- latrunculin B results in decreased positive regulation of actin filament polymerization, in Lung, Cell Line, Tumor (PMID 28499611)
